Curated chemical-gene interactions, Comparative Toxicogenomics Database
Organism: Rattus norvegicus

The compound results in decreased expression of mRNA:
- Ppara, Slc2a4, Sod1 (PMID 17198541)

The compound results in increased activity of protein:
- Bcl2 (PMID 16135673)

The compound results in increased phosphorylation of protein:
- Nfkbia (PMID 16135673)

The compound results in increased expression of mRNA:
- Nppb (PMID 17198541)

The compound binds to protein:
- P4hb (PMID 16617682)

The compound results in increased secretion of protein:
- Tnf (PMID 16135673)

Interactions in context:
- alpha-Tocopherol inhibits the reaction [the compound results in increased activity of BCL2 protein] (PMID 16135673)
- Melatonin inhibits the reaction [the compound inhibits the reaction [INS1 protein results in increased uptake of Glucose]] (PMID 17198541)
- the compound inhibits the reaction [INS1 protein results in increased uptake of Glucose] (PMID 17198541)
- Vitamin E inhibits the reaction [the compound inhibits the reaction [INS1 protein results in increased uptake of Glucose]] (PMID 17198541)
- alpha-Tocopherol inhibits the reaction [the compound results in increased activity of [NFKB1 protein binds to RELA protein]] (PMID 16135673)
- the compound results in increased activity of [NFKB1 protein binds to RELA protein] (PMID 16135673)
- alpha-Tocopherol inhibits the reaction [the compound results in increased phosphorylation of NFKBIA protein] (PMID 16135673)
- Melatonin inhibits the reaction [the compound results in increased expression of NPPB mRNA] (PMID 17198541)
- Vitamin E affects the reaction [the compound results in increased expression of NPPB mRNA] (PMID 17198541)
- 2,4-dichlorophenol inhibits the reaction [the compound binds to P4HB protein] (PMID 16617682)
- 4-nonylphenol inhibits the reaction [the compound binds to P4HB protein] (PMID 16617682)
- 4-octylphenol inhibits the reaction [the compound binds to P4HB protein] (PMID 16617682)
- bisphenol A inhibits the reaction [the compound binds to P4HB protein] (PMID 16617682)
- Pentachlorophenol inhibits the reaction [the compound binds to P4HB protein] (PMID 16617682)
- tetrabromobisphenol A inhibits the reaction [the compound binds to P4HB protein] (PMID 16617682)
- tetrachlorodian inhibits the reaction [the compound binds to P4HB protein] (PMID 16617682)
- Melatonin inhibits the reaction [the compound results in decreased expression of SLC2A4 mRNA] (PMID 17198541)
- Vitamin E affects the reaction [the compound results in decreased expression of SLC2A4 mRNA] (PMID 17198541)
- Melatonin inhibits the reaction [the compound results in decreased activity of and results in decreased expression of SOD1 protein] (PMID 17198541)
- Melatonin inhibits the reaction [the compound results in decreased expression of SOD1 mRNA] (PMID 17198541)
- the compound results in decreased activity of and results in decreased expression of SOD1 protein (PMID 17198541)
- Vitamin E inhibits the reaction [the compound results in decreased activity of and results in decreased expression of SOD1 protein] (PMID 17198541)
- Vitamin E inhibits the reaction [the compound results in decreased expression of SOD1 mRNA] (PMID 17198541)
- alpha-Tocopherol inhibits the reaction [the compound results in increased expression of and results in increased activity of SOD2 protein] (PMID 16135673)
- the compound results in increased expression of and results in increased activity of SOD2 protein (PMID 16135673)
- alpha-Tocopherol inhibits the reaction [the compound results in increased secretion of TNF protein] (PMID 16135673)

Effects on cell and tissue processes:
- Melatonin inhibits the reaction [the compound results in increased membrane lipid catabolic process], in Heart (PMID 17198541)
- the compound results in increased membrane lipid catabolic process, in Heart (PMID 17198541)
- Vitamin E inhibits the reaction [the compound results in increased membrane lipid catabolic process], in Heart (PMID 17198541)
- the compound results in increased positive regulation of DNA-binding transcription factor activity, in Pituitary Gland, Cell Line, Tumor (PMID 31566444)
- Melatonin inhibits the reaction [the compound results in increased regulation of organ growth], in Heart (PMID 17198541)
- the compound results in increased regulation of organ growth, in Heart (PMID 17198541)
- Vitamin E inhibits the reaction [the compound results in increased regulation of organ growth], in Heart (PMID 17198541)
- Melatonin inhibits the reaction [the compound results in increased response to oxidative stress], in Heart (PMID 17198541)
- the compound results in increased response to oxidative stress, in Heart (PMID 17198541)
- Vitamin E inhibits the reaction [the compound results in increased response to oxidative stress], in Heart (PMID 17198541)

Compound: Triiodothyronine, Reverse (MeSH D014285)
